# NOTUM
Organism: Homo sapiens
Identifier: Q6P988
Protein name: Palmitoleoyl-protein carboxylesterase NOTUM

Regulation collected from pathway and interaction resources:
- CTNNB1 (Catenin beta-1) induces transcription of NOTUM [Pavlidis2021, TFactS; PMID 15473860, 18429952]
- TCF7L2 (Transcription factor 7-like 2) induces transcription of NOTUM [Pavlidis2021, TFactS, DoRothEA confidence D; PMID 15473860, 18429952]
- TCF4 (Transcription factor 4) induces transcription of NOTUM [ENCODE-proximal, TRRUST, DoRothEA confidence D; PMID 18429952]
- Binding partners, no direction known: NOTUM [DIP, HINT; PMID 25731175, 33647468]

Intercellular roles and location: ecm, extracellular, intracellular, ligand regulator, secreted